Relations of Homo sapiens TECRL in Comparative Toxicogenomics Database, through Pathway Commons

TECRL is affected by butanal [PMID 26079696]; cytarabine [PMID 21198554]; doxorubicin [PMID 29803840]; nickel atom [PMID 24768652, 25583101]; pentanal [PMID 26079696]; sunitinib [PMID 31533062]; valproic acid [PMID 25979313].